Organism: Homo sapiens

Ligands in cell-cell communication lists:
1. CD99 (CD99 antigen): listed by CellChatDB (via LIANA), CellChatDB v2, LIANA consensus, OmniPath ligrecextra; CD99 signalling; cell-cell contact; KEGG: hsa04514

Receptor: CD99L2
Protein name: CD99 antigen-like protein 2